Equation: sphinganine 1-phosphate = hexadecanal + phosphoethanolamine
Participants:
- sphinganine 1-phosphate [sphinganine 1-phosphate(1−)]: CHEBI:57939; formula C18H39NO5P, charge -1; SMILES CCCCCCCCCCCCCCC[C@@H](O)[C@@H]([NH3+])COP(=O)([O-])[O-]
- hexadecanal: CHEBI:17600; formula C16H32O, charge 0; SMILES CCCCCCCCCCCCCCCC=O
- phosphoethanolamine [O-phosphonatoethanaminium(1−)]: CHEBI:58190; formula C2H7NO4P, charge -1; SMILES [NH3+]CCOP(=O)([O-])[O-]
Reaction SMILES (left to right): CCCCCCCCCCCCCCC[C@@H](O)[C@@H]([NH3+])COP(=O)([O-])[O-]>>[H]C(=O)CCCCCCCCCCCCCCC.[NH3+]CCOP(=O)([O-])[O-]
Status: approved, chemically balanced.
Specific form of: a sphingoid 1-phosphate = a fatty aldehyde + phosphoethanolamine (RHEA:39999)

Enzymes curated in Swiss-Prot (13 proteins, 13 organisms):
- Arabidopsis thaliana (Mouse-ear cress): DPL1 (Q9C509; experimental; PMID:17635905, PMID:18849574)
- Caenorhabditis elegans: spl-1 (Q9Y194; physiological direction left-to-right; experimental; PMID:12682045)
- Drosophila melanogaster (Fruit fly): Sply (Q9V7Y2; experimental; PMID:12702658)
- Homo sapiens (Human): SGPL1 (O95470; physiological direction left-to-right; experimental; PMID:11018465, PMID:22784711, PMID:24809814, PMID:28165339)
- Mus musculus (Mouse): Sgpl1 (Q8R0X7; experimental; PMID:9464245)
- Saccharomyces cerevisiae (strain ATCC 204508 / S288c) (Baker's yeast): DPL1 (Q05567; physiological direction left-to-right; experimental; PMID:20696404, PMID:25345524, PMID:9334171, PMID:9464245)
- Dictyostelium discoideum (Social amoeba): sglA (Q54RV9)
- Legionella pneumophila (strain Lens): lpl2102 (Q5WUR6)
- Legionella pneumophila (strain Paris): lpp2128 (Q5X3A8)
- Legionella pneumophila subsp. pneumophila (strain Philadelphia 1 / ATCC 33152 / DSM 7513): lpg2176 (Q5ZTI6)
- Oryza sativa subsp. japonica (Rice): SPL (Q52RG7)
- Pongo abelii (Sumatran orangutan) (Pongo pygmaeus abelii): SGPL1 (Q5R4G0; by similarity)
- Rattus norvegicus (Rat): Sgpl1 (Q8CHN6; by similarity)

Literature: PMID:12682045, PMID:24809814, PMID:9334171, PMID:31916624, PMID:25345524, PMID:10563331, PMID:14570870, PMID:9464245, PMID:20696404, PMID:11018465

Enzyme classification: EC 4.1.2.27, sphinganine-1-phosphate aldolase
Gene Ontology function: GO:0008117 sphinganine-1-phosphate aldolase activity
Cross-references: Reactome R-HSA-428681.4; MetaCyc SPHINGANINE-1-PHOSPHATE-ALDOLASE-RXN; KEGG R02464
Rhea entry RHEA:18593.
